Protein: Tlr2 (toll-like receptor 2)
Species: Mus musculus
Database: PhosphoSitePlus regulatory sites
Protein type: Apoptosis; Cell surface; Membrane protein, integral; Motility/polarity/chemotaxis; Receptor, misc.
UniProt: Q9QUN7

Modified sites with a known effect (1):
- Y647 phosphorylation: CYDAFVSySEQDSHW | domain TIR | function: activity, induced; protein stabilization; molecular association, regulation; ubiquitination | process: transcription, induced | protein binding: SH3BP2 (induced); PPP1R11 (disrupted); MYD88 (induced) | note: inhibits ubiquitination | PMID 35362478
